RHEA:55376: 2 a quinol + O2 = 2 a quinone + 2 H2O

Participants:
- 2 x a quinol [hydroquinones]: CHEBI:24646; formula C6H2O2R4, charge 0; SMILES [1*]c1c([2*])c(O)c([3*])c([4*])c1O
- O2 [dioxygen]: CHEBI:15379; formula O2, charge 0; SMILES O=O
- 2 x a quinone [1,4-benzoquinones]: CHEBI:132124; formula C6O2R4, charge 0; SMILES [1*]C1=C([2*])C(=O)C([3*])=C([4*])C1=O
- 2 x H2O [water]: CHEBI:15377; formula H2O, charge 0; SMILES O
Reaction SMILES (left to right): [1*]C1=C(O)C([4*])=C([3*])C(O)=C1[2*].[1*]C1=C(O)C([4*])=C([3*])C(O)=C1[2*].O=O>>[1*]C1=C([2*])C(=O)C([3*])=C([4*])C1=O.[1*]C1=C([2*])C(=O)C([3*])=C([4*])C1=O.[H]O[H].[H]O[H]
Status: approved, chemically balanced.
Cross-references: KEGG R02363
General form of 2 reaction(s):
- 2 a ubiquinol + O2 = 2 a ubiquinone + 2 H2O (RHEA:30255)
- 2 a menaquinol + O2 + n H(+)(in) = 2 a menaquinone + 2 H2O(in) + n H(+)(out) (RHEA:30259)

Enzymes curated in Swiss-Prot (66 proteins, 19 organisms):
- Bacillus cereus (strain ATCC 14579 / DSM 31 / CCUG 7414 / JCM 2152 / NBRC 15305 / NCIMB 9373 / NCTC 2599 / NRRL B-3711): qoxA, Quinol oxidase subunit 2 (Q81HT3; experimental; PMID:12805383)
- Bacillus anthracis: qoxA, Quinol oxidase subunit 2 (Q81V01; curator inference)
- Bacillus cereus (strain ATCC 10987 / NRS 248): qoxA, Quinol oxidase subunit 2 (Q73DE0; curator inference)
- Bacillus spizizenii (strain ATCC 23059 / NRRL B-14472 / W23) (Bacillus subtilis subsp. spizizenii): qoxD, Quinol oxidase subunit 4 (E0TW64); qoxC, Quinol oxidase subunit 3 (E0TW65); qoxB, Quinol oxidase subunit 1 (E0TW66); qoxA, Quinol oxidase subunit 2 (E0TW67)
- Bacillus subtilis (strain 168): qoxB, Quinol oxidase subunit 1 (P34956); qoxA, Quinol oxidase subunit 2 (P34957); qoxC, Quinol oxidase subunit 3 (P34958); qoxD, Quinol oxidase subunit 4 (P34959)
- Staphylococcus aureus (strain COL): qoxA, Probable quinol oxidase subunit 2 (Q5HH23); qoxB, Probable quinol oxidase subunit 1 (Q5HH24); qoxC, Probable quinol oxidase subunit 3 (Q5HH25); qoxD, Probable quinol oxidase subunit 4 (Q5HH26)
- Staphylococcus aureus (strain MRSA252): qoxA, Probable quinol oxidase subunit 2 (Q6GI23); qoxB, Probable quinol oxidase subunit 1 (Q6GI24); qoxC, Probable quinol oxidase subunit 3 (Q6GI25); qoxD, Probable quinol oxidase subunit 4 (Q6GI26)
- Staphylococcus aureus (strain MSSA476): qoxA, Probable quinol oxidase subunit 2 (Q6GAF2); qoxB, Probable quinol oxidase subunit 1 (Q6GAF3); qoxC, Probable quinol oxidase subunit 3 (Q6GAF4); qoxD, Probable quinol oxidase subunit 4 (Q6GAF5)
- Staphylococcus aureus (strain MW2): qoxA, Probable quinol oxidase subunit 2 (Q7A181); qoxB, Probable quinol oxidase subunit 1 (Q7A182); qoxC, Probable quinol oxidase subunit 3 (Q7A183); qoxD, Probable quinol oxidase subunit 4 (Q7A184)
- Staphylococcus aureus (strain Mu50 / ATCC 700699): qoxA, Probable quinol oxidase subunit 2 (Q99V36); qoxB, Probable quinol oxidase subunit 1 (Q99V37); qoxC, Probable quinol oxidase subunit 3 (Q99V38); qoxD, Probable quinol oxidase subunit 4 (Q99V39)
- Staphylococcus aureus (strain N315): qoxA, Probable quinol oxidase subunit 2 (Q7A698); qoxB, Probable quinol oxidase subunit 1 (Q7A699); qoxC, Probable quinol oxidase subunit 3 (Q7A6A0); qoxD, Probable quinol oxidase subunit 4 (Q7A6A1)
- Staphylococcus aureus (strain NCTC 8325 / PS 47): qoxA, Probable quinol oxidase subunit 2 (Q2FZJ9); qoxB, Probable quinol oxidase subunit 1 (Q2FZK0); qoxC, Probable quinol oxidase subunit 3 (Q2FZK1); qoxD, Probable quinol oxidase subunit 4 (Q2FZK2)
- Staphylococcus aureus (strain USA300): qoxA, Probable quinol oxidase subunit 2 (Q2FI17); qoxB, Probable quinol oxidase subunit 1 (Q2FI18); qoxC, Probable quinol oxidase subunit 3 (Q2FI19); qoxD, Probable quinol oxidase subunit 4 (Q2FI20)
- Staphylococcus aureus (strain bovine RF122 / ET3-1): qoxA, Probable quinol oxidase subunit 2 (Q2YX14); qoxB, Probable quinol oxidase subunit 1 (Q2YX15); qoxC, Probable quinol oxidase subunit 3 (Q2YX16); qoxD, Probable quinol oxidase subunit 4 (Q2YX17)
- Staphylococcus epidermidis (strain ATCC 12228 / FDA PCI 1200): qoxA, Probable quinol oxidase subunit 2 (Q8CPP6); qoxB, Probable quinol oxidase subunit 1 (Q8CPP7); qoxC, Probable quinol oxidase subunit 3 (Q8CPP8); qoxD, Probable quinol oxidase subunit 4 (Q8CPP9)
- Staphylococcus epidermidis (strain ATCC 35984 / DSM 28319 / BCRC 17069 / CCUG 31568 / BM 3577 / RP62A): qoxA, Probable quinol oxidase subunit 2 (Q5HQA9); qoxB, Probable quinol oxidase subunit 1 (Q5HQB0); qoxC, Probable quinol oxidase subunit 3 (Q5HQB1); qoxD, Probable quinol oxidase subunit 4 (Q5HQB2)
- Staphylococcus haemolyticus (strain JCSC1435): qoxD, Probable quinol oxidase subunit 4 (Q4L562); qoxC, Probable quinol oxidase subunit 3 (Q4L563); qoxB, Probable quinol oxidase subunit 1 (Q4L564); qoxA, Probable quinol oxidase subunit 2 (Q4L565)
- Staphylococcus saprophyticus subsp. saprophyticus (strain ATCC 15305 / DSM 20229 / NCIMB 8711 / NCTC 7292 / S-41): qoxD, Probable quinol oxidase subunit 4 (Q49WI1); qoxC, Probable quinol oxidase subunit 3 (Q49WI2); qoxB, Probable quinol oxidase subunit 1 (Q49WI3); qoxA, Probable quinol oxidase subunit 2 (Q49WI4)
- Sulfolobus acidocaldarius (strain ATCC 33909 / DSM 639 / JCM 8929 / NBRC 15157 / NCIMB 11770): soxA, Quinol oxidase subunit 2 (P39479); soxM, Quinol oxidase subunit 1/3 (P39481); soxB, Quinol oxidase subunit 1 (P98004)

Literature: PMID:12805383
